TMEM132B (Homo sapiens): relations recorded in Comparative Toxicogenomics Database
This database curates links between chemicals and genes. Its gene-to-gene pairs are inferred by rule, often only because both genes are linked to the same chemical, so the cited papers may not show a direct effect.

TMEM132B has its expression controlled by NOG [PMID 27188386].
TMEM132B is affected by CGP 52608 [PMID 28238834]; N(alpha)-methyl-L-tryptophan [PMID 31054353]; all-trans-retinoic acid [PMID 21934132]; benzo[a]pyrene [PMID 27901495, 30157460]; bis(2-ethylhexyl) phthalate [PMID 31163220]; bisphenol A [PMID 27685785]; diuron [PMID 24172598]; dorsomorphin [PMID 27188386]; glycidyl methacrylate [PMID 36641056]; methylmercury chloride [PMID 28001369]; phenylmercury acetate [PMID 26272509, 27188386]; polychlorobiphenyl [PMID 21334430]; silicon dioxide [PMID 23806026]; triclosan [PMID 30510588]; valproic acid [PMID 23179753, 24935251, 25979313, 27188386, 28001369].
TMEM132B is in a complex with RORA.